Organism: Pseudomonas aeruginosa PAO1
Location: Cytoplasmic
General function: regulation of DNA-templated transcription, elongation
Specific function: DNA binding

Gene Ontology
Function: DNA binding
Process: regulation of DNA-templated transcription, elongation

Protein: hypothetical protein (PA1026)